# Module M69: amino acid transport

Organism: Bacillus subtilis subsp. subtilis str. 168
Source: Abasy Atlas
Method: natural decomposition of the regulatory network into locally independent modules

Genes:
- azlB: transcriptional regulator AzlB
- azlC: branched-chain amino acid transport protein AzlC
- azlD: branched-chain amino acid transport protein AzlD
- brnQ: branched-chain amino acid transport system carrier protein BrnQ
- yrdK: hypothetical protein

Enriched processes: amino acid transport (GO:0006865, q = 7.0e-03)
